Kinetic measurements of one enzymatic reaction
Escherichia coli: aspartate-semialdehyde dehydrogenase (EC 1.2.1.11), asd (P0A9Q9). Source: Use of structural comparisons to select mutagenic targets in aspartate-beta-semialdehyde dehydrogenase (PMID 7756269).
  - forward direction; rate law Sequential; pH 8.6, 25 °C; concentration(unknown compound) 5.5e-05 to 0.0038 mg/ml, kcat/Km(NAD+) 390 ± 50 M^-1 s^-1, Km(NAD+) 0.012 ± 0.001 M, kcat 4.8 ± 0.4 s^-1
  - forward direction

Reaction: Phosphate + NAD+ + L-Aspartate 4-semialdehyde <-> NADH + H+ + 4-Phospho-L-aspartate (SABIO-RK)